Organism: Homo sapiens
Category: Metabolite Pathway / Drug Action

Summary:
Arbutamine is a synthetic catecholamine used to initiate a cardiac stress response to mimic exercise to detect coronary artery disease. Arbutamine has nonselective beta and weak alpha-1-adrenergic activity which causes increased chronotropic activity (increase in heart rate) and inotropic activity (increase myocardial contractility). These effects mimic the cardiovascular effects of exercise. For patients with cardiovascular artery disease, arbutamine can induce myocardial ischemia. Arbutamine is delivered via a computer controlled closed-loop system. The infusion of arbutamine is based off the heart rate feedback. The system monitors heart rate and blood pressure throughout infusion with alarms for physiological changes or problems.

Reactions and transport:
1. Transport: 3 Sodium [Extracellular Space] + Calcium [Cytosol] => Calcium [Extracellular Space] + 3 Sodium [Cytosol]; transporter: Sodium/calcium exchanger 1 (SLC8A1)
2. Transport: Potassium [Cytosol] => Potassium [Extracellular Space]; transporter: Potassium channel subfamily K member 1 (KCNK1), ATP-sensitive inward rectifier potassium channel (IKATP) (KCNJ8, ABCC8, KCNJ11, ABCC9), Voltage-gated rapid delayed rectifying potassium channel (IKr) (KCNE2, KCNH2, ALG10B), Inward rectifier potassium channel (IK1) (KCNJ2, KCNJ4), Voltage-gated slow delayed rectifying potassium channel (IK5) (KCNQ1, KCNE1), Voltage-gated ultra rapid delayed rectifying potassium channel (DLG1, KCNA5), Voltage-gated rapidly activating transient outward delayed rectifying potassium channel (IKto) (KCNIP2, KCND3), Acetylcholine-activated potassium channel (IKACh) (KCNJ5, KCNJ3)
3. Transport: Sodium [Extracellular Space] + Potassium [Cytosol] => Sodium [Cytosol] + Potassium [Extracellular Space]; transporter: Potassium/sodium hyperpolarization-activated cyclic nucleotide-gated channel 4 (HCN4)
4. Transport: 3 Sodium [Cytosol] + 2 Potassium [Extracellular Space] => 3 Sodium [Extracellular Space] + 2 Potassium [Cytosol]; transporter: Sodium/potassium ATPase (ATP1B2, ATP1A1, ATP1B1, FXYD2, ATP1A4, ATP1A2, ATP1B3, ATP1A3)
5. Transport: Sodium [Extracellular Space] => Sodium [Cytosol]; transporter: Voltage-gated sodium channel (INa) (SCN5A, SNTB1, SNTB2, SNTA1)
6. Transport: Calcium [Extracellular Space] => Calcium [Cytosol]; transporter: Voltage-gated T-type calcium channel (ICaT) (CACNA1G, CACNA1H), Voltage-depenent L-type calcium channel (CACNA2D2, CACNB1, CACNA1C)
7. Transport: Calcium [Cytosol] => Calcium [sarcoplasmic reticulum]; transporter: Ryanodine receptor 2 (RYR2)
8. Adenosine triphosphate [Cardiomyocyte, Cytosol] + Water [Cardiomyocyte, Cytosol] + Calcium [Cardiomyocyte, Cytosol] => Adenosine diphosphate [Cardiomyocyte, Cytosol] + Phosphate [Cardiomyocyte, Cytosol] + Calcium [Cardiomyocyte, sarcoplasmic reticulum]; catalysed by Sarcoplasmic/endoplasmic reticulum calcium ATPase 2 (ATP2A2) in sarcoplasmic reticulum; EC 3.6.3.8
9. Troponin + Calcium => Calcium_Troponin; in Cytoplasm

Regulation:
Activation (+): Arbutamine; Beta-1 adrenergic receptor (ADRB1); Arbutamine Activation of Beta-1 adrenergic receptor
Activation (+): cAMP-dependent protein kinase catalytic subunit alpha (PRKACA) [Cytosol]; cAMP-dependent protein kinase type I-alpha regulatory subunit (PRKAR1A) [Cytosol]; G-protein signalling cascade; Beta-1 adrenergic receptor (ADRB1) [Cell Membrane]
Activation (+): cAMP-dependent protein kinase catalytic subunit alpha (PRKACA) [Cytosol]; cAMP-dependent protein kinase catalytic subunit alpha activates Voltage-depenent L-type calcium channel; Voltage-depenent L-type calcium channel (CACNA2D2, CACNA1C, CACNB1) [Cell Membrane]
Activation (+): cAMP-dependent protein kinase catalytic subunit alpha (PRKACA) [Cytosol]; cAMP-dependent protein kinase catalytic subunit alpha activates Ryanodine receptor 2; Ryanodine receptor 2 (RYR2) [sarcoplasmic reticulum]
Activation (+): Calcium [Cytosol]; Calcium activates Ryanodine receptor 2; Ryanodine receptor 2 (RYR2) [sarcoplasmic reticulum]
Activation (+): G-protein signalling cascade; Muscarinic acetylcholine receptor M2 (CHRM2) [Cell Membrane]; Acetylcholine-activated potassium channel (IKACh) (KCNJ5, KCNJ3)
Inhibition (-): Cardiac phospholamban inhibits Sarcoplasmic/endoplasmic reticulum calcium ATPase 2; Sarcoplasmic/endoplasmic reticulum calcium ATPase 2 (ATP2A2); Cardiac phospholamban (PLN) [sarcoplasmic reticulum]
[Calcium:Troponin] activates (+) Tropomyosin (TPM1, TPM2)

Linked pathways:
Arbutamine Activation of Beta-1 adrenergic receptor; Muscle Contraction via Tropomyosin; G-protein signalling cascade; Cardiac phospholamban inhibits Sarcoplasmic/endoplasmic reticulum calcium ATPase 2; cAMP-dependent protein kinase catalytic subunit alpha activates Voltage-depenent L-type calcium channel; cAMP-dependent protein kinase catalytic subunit alpha activates Ryanodine receptor 2; Calcium activates Ryanodine receptor 2

Proteins:
Sodium/potassium-transporting ATPase subunit alpha-3 (ATP1A3, P13637); Ryanodine receptor 2 (RYR2, Q92736); ATP-binding cassette sub-family C member 8 (ABCC8, Q09428); Sodium channel protein type 5 subunit alpha (SCN5A, Q14524); ATPase, (Na+)/K+ transporting, beta 4 polypeptide (B7ZKV8); Sodium/potassium-transporting ATPase subunit gamma (FXYD2, P54710); Beta-1-syntrophin (SNTB1, Q13884); Troponin; ATP-binding cassette sub-family C member 9 (ABCC9, O60706); Sodium/potassium-transporting ATPase subunit beta-3 (ATP1B3, P54709); Potassium voltage-gated channel subfamily A member 5 (KCNA5, P22460); Disks large homolog 1 (DLG1, Q12959); Sarcoplasmic/endoplasmic reticulum calcium ATPase 2 (ATP2A2, P16615); Sodium/calcium exchanger 1 (SLC8A1, P32418); Inward rectifier potassium channel 2 (KCNJ2, P63252); Muscarinic acetylcholine receptor M2 (CHRM2, P08172); cAMP-dependent protein kinase catalytic subunit alpha (PRKACA, P17612); Sodium/potassium-transporting ATPase subunit beta-1 (ATP1B1, P05026); Sodium/potassium-transporting ATPase subunit beta-2 (ATP1B2, P14415); Voltage-dependent L-type calcium channel subunit alpha-1C (CACNA1C, Q13936); Potassium voltage-gated channel subfamily H member 2 (KCNH2, Q12809); Beta-2-syntrophin (SNTB2, Q13425); Alpha-1-syntrophin (SNTA1, Q13424); Potassium voltage-gated channel subfamily KQT member 1 (KCNQ1, P51787); Sodium/potassium-transporting ATPase subunit alpha-4 (ATP1A4, Q13733); Cardiac phospholamban (PLN, P26678); Potassium/sodium hyperpolarization-activated cyclic nucleotide-gated channel 4 (HCN4, Q9Y3Q4); Sodium/potassium-transporting ATPase subunit alpha-1 (ATP1A1, P05023); Voltage-dependent calcium channel subunit alpha-2/delta-2 (CACNA2D2, Q9NY47); Voltage-dependent T-type calcium channel subunit alpha-1G (CACNA1G, O43497); ATP-sensitive inward rectifier potassium channel 11 (KCNJ11, Q14654); Voltage-dependent T-type calcium channel subunit alpha-1H (CACNA1H, O95180); Voltage-dependent L-type calcium channel subunit beta-1 (CACNB1, Q02641); Beta-1 adrenergic receptor (ADRB1, P08588); cAMP-dependent protein kinase type I-alpha regulatory subunit (PRKAR1A, P10644); Potassium voltage-gated channel subfamily E member 1 (KCNE1, P15382); Kv channel-interacting protein 2 (KCNIP2, Q9NS61); Potassium voltage-gated channel subfamily E member 2 (KCNE2, Q9Y6J6); G protein-activated inward rectifier potassium channel 1 (KCNJ3, P48549); G protein-activated inward rectifier potassium channel 4 (KCNJ5, P48544); Inward rectifier potassium channel 4 (KCNJ4, P48050); Potassium voltage-gated channel subfamily D member 3 (KCND3, Q9UK17); Potassium channel subfamily K member 1 (KCNK1, O00180); Sodium/potassium-transporting ATPase subunit alpha-2 (ATP1A2, P50993); ATP-sensitive inward rectifier potassium channel 8 (KCNJ8, Q15842); Putative Dol-P-Glc:Glc(2)Man(9)GlcNAc(2)-PP-Dol alpha-1,2-glucosyltransferase (ALG10B, Q5I7T1); Tropomyosin beta chain (TPM2, P07951); Tropomyosin alpha-1 chain (TPM1, P09493)

Metabolites:
Adenosine diphosphate; Adenosine triphosphate; Arbutamine; Calcium; Phosphate; Potassium; Sodium; Water

References:
PMID 11791807, PMID 11175055, PMID 7618620, PMID 7594026, PMID 2825170, PMID 10477438, PMID 15164054, PMID 2430951, PMID 7536695, PMID 14702039, PMID 12953268

Pathway: Arbutamine Action Pathway (SMP0000664, PW000641)